Pathway: xylan degradation
Organism: Aspergillus terreus (strain NIH 2624 / FGSC A1156)

Class: Glycan degradation

Member: Probable acetylxylan esterase A, gene axeA, UniProt Q0C8Z1, EC 3.1.1.72
  Deacetylation of xylans and xylo-oligosaccharides.
  Location: Secreted
Member: Probable exo-1,4-beta-xylosidase bxlB, gene bxlB, UniProt Q0CB82, EC 3.2.1.37
  Hydrolysis of (1->4)-beta-D-xylans, to remove successive D-xylose residues from the non-reducing termini.
  Location: Secreted
  Function: Xylan 1,4-beta-xylosidase involved in the hydrolysis of xylan, a major structural heterogeneous polysaccharide found in plant biomass representing the second most abundant polysaccharide in the biosphere, after cellulose.
Member: Probable endo-1,4-beta-xylanase A, gene xlnA, UniProt Q0CFS3, EC 3.2.1.8
  Endohydrolysis of (1->4)-beta-D-xylosidic linkages in xylans.
  Location: Secreted
Member: Probable endo-1,4-beta-xylanase C, gene xlnC, UniProt Q0CBM8, EC 3.2.1.8
  Endohydrolysis of (1->4)-beta-D-xylosidic linkages in xylans.
  Location: Secreted
Member: Probable exo-1,4-beta-xylosidase xlnD, gene xlnD, UniProt Q0CMH8, EC 3.2.1.37
  Hydrolysis of (1->4)-beta-D-xylans, to remove successive D-xylose residues from the non-reducing termini.
  Location: Secreted
